Curated chemical-gene interactions, Comparative Toxicogenomics Database
Organism: Homo sapiens

The compound results in decreased expression of mRNA:
- CDC42, GRB2, MAPK14, MAPK3, PDGFRB (PMID 36627003)

Effects on cell and tissue processes:
- the compound results in decreased cellular metabolic process, in Hepatocytes, Cell Line, Tumor (PMID 36627003)

Compound: Baizhu (MeSH C000722764)
